S-adenosyl-L-methionine biosynthesis in Methylobacterium nodulans (strain LMG 21967 / CNCM I-2342 / ORS 2060)

Class: Amino-acid biosynthesis

Sub-pathway: S-adenosyl-L-methionine from L-methionine
Step 1 of 1: S-adenosylmethionine synthase, gene metK (Mnod_5908), UniProt B8IST7, EC 2.5.1.6
  L-methionine + ATP + H2O = S-adenosyl-L-methionine + phosphate + diphosphate [RHEA:21080]
  Cofactors: Mg(2+), K(+)
  Location: Cytoplasm
  Function: Catalyzes the formation of S-adenosylmethionine (AdoMet) from methionine and ATP. The overall synthetic reaction is composed of two sequential steps, AdoMet formation and the subsequent tripolyphosphate hydrolysis which occurs prior to release of AdoMet from the enzyme.
  Evidence for the pathway: by sequence model
